Reaction: L-Ornithine + 2-Oxoglutarate <-> L-Glutamate + L-Glutamate 5-semialdehyde (SABIO-RK)

Homo sapiens: ornithine aminotransferase (EC 2.6.1.13), OAT (P04181). Source: Crystallization and properties of human liver ornithine aminotransferase (PMID 6819292).
  - 2-Oxoglutarate + L-Ornithine => L-Glutamate + L-Glutamate 5-semialdehyde; tissue liver; cofactor Pyridoxal phosphate
  - L-Ornithine + 2-Oxoglutarate => L-Glutamate + L-Glutamate 5-semialdehyde; tissue liver; cofactor Pyridoxal phosphate; pH 8, 37 °C; concentration(2-Oxoglutarate) 0.0006 to 0.01 M, Km(L-Ornithine) 0.0018 M, concentration(Pyridoxal phosphate) 2e-05 M
  - 2-Oxoglutarate + L-Ornithine => L-Glutamate 5-semialdehyde + L-Glutamate; tissue liver; cofactor Pyridoxal phosphate; pH 8, 37 °C; Km(2-Oxoglutarate) 0.0027 M, concentration(Pyridoxal phosphate) 2e-05 M
  - L-Ornithine + 2-Oxoglutarate => L-Glutamate + L-Glutamate 5-semialdehyde; tissue liver; cofactor Pyridoxal phosphate; pH 8, 37 °C; concentration(2-Oxoglutarate) 0.01 M, concentration(L-Ornithine) 0.02 M, Km(Pyridoxal phosphate) 7e-07 M
Homo sapiens: ornithine aminotransferase (EC 2.6.1.13), OAT (P04181). Source: Ornithine oxoacid aminotransferase found in AH 130 ascites hepatoma cells (PMID 7055619).
  - 2-Oxoglutarate + L-Ornithine => L-Glutamate + L-Glutamate 5-semialdehyde; tissue kidney; rate law Michaelis-Menten; pH 7.5; concentration(2-Oxoglutarate) 0 to 0.01 M, Km(2-Oxoglutarate) 0.00025 ± 5e-05 M, concentration(L-Ornithine) 0.03 M
  - 2-Oxoglutarate + L-Ornithine => L-Glutamate 5-semialdehyde + L-Glutamate; tissue kidney; rate law Michaelis-Menten; pH 7.5; concentration(L-Ornithine) 0 to 0.03 M, concentration(2-Oxoglutarate) 0.01 M, Km(L-Ornithine) 0.0033 ± 0.0003 M
  - 2-Oxoglutarate + L-Ornithine => L-Glutamate 5-semialdehyde + L-Glutamate; tissue KB cell; rate law Michaelis-Menten; pH 7.5; Km(2-Oxoglutarate) 0.00067 M, concentration(2-Oxoglutarate) 0 to 0.01 M, concentration(L-Ornithine) 0.03 M
  - 2-Oxoglutarate + L-Ornithine => L-Glutamate 5-semialdehyde + L-Glutamate; tissue KB cell; rate law Michaelis-Menten; pH 7.5; concentration(L-Ornithine) 0 to 0.03 M, concentration(2-Oxoglutarate) 0.01 M, Km(L-Ornithine) 0.0017 M
  - 2-Oxoglutarate + L-Ornithine => L-Glutamate + L-Glutamate 5-semialdehyde; tissue MKN-45 cell; rate law Michaelis-Menten; pH 7.5; concentration(2-Oxoglutarate) 0 to 0.01 M, concentration(L-Ornithine) 0.03 M, Km(2-Oxoglutarate) 0.002427 ± 0.000297 M
  - 2-Oxoglutarate + L-Ornithine => L-Glutamate 5-semialdehyde + L-Glutamate; tissue MKN-45 cell; rate law Michaelis-Menten; pH 7.5; concentration(2-Oxoglutarate) 0.01 M, concentration(L-Ornithine) 0 to 0.03 M, Km(L-Ornithine) 0.003275 ± 0.000572 M
  - L-Ornithine + 2-Oxoglutarate => L-Glutamate + L-Glutamate 5-semialdehyde; tissue MKN-28 cell; rate law Michaelis-Menten; pH 7.5; concentration(L-Ornithine) 0.03 M, Km(2-Oxoglutarate) 0.001136 M, concentration(2-Oxoglutarate) 0 to 0.01 M
  - L-Ornithine + 2-Oxoglutarate => L-Glutamate 5-semialdehyde + L-Glutamate; tissue MKN-28 cell; rate law Michaelis-Menten; pH 7.5; Km(L-Ornithine) 0.001282 M, concentration(L-Ornithine) 0 to 0.03 M, concentration(2-Oxoglutarate) 0.01 M
Rattus norvegicus: ornithine aminotransferase (EC 2.6.1.13).
  - 2-Oxoglutarate + L-Ornithine => L-Glutamate 5-semialdehyde + L-Glutamate; rate law Michaelis-Menten; pH 8, 37 °C; concentration(L-Ornithine) 0 to 0.01 M, concentration(2-Oxoglutarate) 0.005 M, Km(L-Ornithine) 0.0006 M, Vmax 6.389e-05 mol s^-1 g^-1
  - 2-Oxoglutarate + L-Ornithine => L-Glutamate 5-semialdehyde + L-Glutamate; rate law Michaelis-Menten; pH 8, 37 °C; Km(2-Oxoglutarate) 0.000845 M, concentration(2-Oxoglutarate) 0 to 0.005 M, Vmax 6.389e-05 mol s^-1 g^-1, concentration(L-Ornithine) 0.01 M
  - 2-Oxoglutarate + L-Ornithine => L-Glutamate 5-semialdehyde + L-Glutamate; rate law Michaelis-Menten; pH 8, 37 °C; Km(2-Oxoglutarate) 1.13e-05 M, Vmax 6.389e-05 mol s^-1 g^-1, concentration(2-Oxoglutarate) 0.005 M, concentration(L-Ornithine) 0.01 M
Rattus norvegicus: ornithine aminotransferase (EC 2.6.1.13), Oat (P04182). Source: Properties of ornithine aminotransferase from rat liver, kidney and small intestine (PMID 4990629).
  - L-Ornithine + 2-Oxoglutarate => L-Glutamate 5-semialdehyde + L-Glutamate; tissue liver; cofactor Pyridoxal phosphate; rate law Michaelis-Menten; pH 8, 37 °C; concentration(Pyridoxal phosphate) 0.0025 mg/ml, concentration(2-Oxoglutarate) 0.01 M, Vmax 0.0002567 mol s^-1 g^-1, Km(L-Ornithine) 0.00056 M
  - 2-Oxoglutarate + L-Ornithine => L-Glutamate + L-Glutamate 5-semialdehyde; tissue liver; cofactor Pyridoxal phosphate; rate law Michaelis-Menten; pH 8, 37 °C; Vmax 0.0002567 mol s^-1 g^-1, concentration(L-Ornithine) 0.02 M, Km(2-Oxoglutarate) 0.00091 M, concentration(Pyridoxal phosphate) 0.0025 mg/ml
  - L-Ornithine + 2-Oxoglutarate => L-Glutamate 5-semialdehyde + L-Glutamate; tissue liver; cofactor Pyridoxal phosphate; rate law Michaelis-Menten; pH 8, 37 °C; Km(Pyridoxal phosphate) 8.5e-07 M, Vmax 0.0002567 mol s^-1 g^-1, concentration(L-Ornithine) 0.02 M, concentration(2-Oxoglutarate) 0.01 M
  - L-Ornithine + 2-Oxoglutarate => L-Glutamate 5-semialdehyde + L-Glutamate; tissue kidney; cofactor Pyridoxal phosphate; rate law Michaelis-Menten; pH 8, 37 °C; concentration(2-Oxoglutarate) 0.01 M, Km(L-Ornithine) 0.00059 M, concentration(Pyridoxal phosphate) 0.0025 mg/ml, Vmax 0.0002567 mol s^-1 g^-1
  - L-Ornithine + 2-Oxoglutarate => L-Glutamate + L-Glutamate 5-semialdehyde; tissue kidney; cofactor Pyridoxal phosphate; rate law Michaelis-Menten; pH 8, 37 °C; concentration(Pyridoxal phosphate) 0.0025 mg/ml, concentration(L-Ornithine) 0.02 M, Vmax 0.0002567 mol s^-1 g^-1, Km(2-Oxoglutarate) 0.00091 M
  - 2-Oxoglutarate + L-Ornithine => L-Glutamate 5-semialdehyde + L-Glutamate; tissue kidney; cofactor Pyridoxal phosphate; rate law Michaelis-Menten; pH 8, 37 °C; Km(Pyridoxal phosphate) 8.3e-07 M, concentration(L-Ornithine) 0.02 M, Vmax 0.0002567 mol s^-1 g^-1, concentration(2-Oxoglutarate) 0.01 M
  - 2-Oxoglutarate + L-Ornithine => L-Glutamate 5-semialdehyde + L-Glutamate; tissue small intestine; cofactor Pyridoxal phosphate; rate law Michaelis-Menten; pH 8, 37 °C; concentration(Pyridoxal phosphate) 0.0025 mg/ml, Km(L-Ornithine) 0.0006 M, Vmax 0.0002567 mol s^-1 g^-1, concentration(2-Oxoglutarate) 0.01 M
  - L-Ornithine + 2-Oxoglutarate => L-Glutamate 5-semialdehyde + L-Glutamate; tissue small intestine; cofactor Pyridoxal phosphate; rate law Michaelis-Menten; pH 8, 37 °C; concentration(L-Ornithine) 0.02 M, Vmax 0.0002567 mol s^-1 g^-1, Km(2-Oxoglutarate) 0.00095 M, concentration(Pyridoxal phosphate) 0.0025 mg/ml
Rattus norvegicus: ornithine aminotransferase (EC 2.6.1.13), Oat (P04182). Source: Crystallization and properties of human liver ornithine aminotransferase (PMID 6819292).
  - 2-Oxoglutarate + L-Ornithine => L-Glutamate 5-semialdehyde + L-Glutamate; tissue liver; cofactor Pyridoxal phosphate; concentration(2-Oxoglutarate) 0.005 M, concentration(Pyridoxal phosphate) 2e-05 M, specific enz. activity 0.0002667 mol s^-1 g^-1
  - L-Ornithine + 2-Oxoglutarate => L-Glutamate 5-semialdehyde + L-Glutamate; tissue liver; cofactor Pyridoxal phosphate; pH 8, 37 °C; Km(L-Ornithine) 0.0011 M, concentration(2-Oxoglutarate) 0.0006 to 0.01 M, concentration(Pyridoxal phosphate) 2e-05 M
  - 2-Oxoglutarate + L-Ornithine => L-Glutamate + L-Glutamate 5-semialdehyde; tissue liver; cofactor Pyridoxal phosphate; pH 8, 37 °C; concentration(Pyridoxal phosphate) 2e-05 M, Km(2-Oxoglutarate) 0.0011 M
  - L-Ornithine + 2-Oxoglutarate => L-Glutamate + L-Glutamate 5-semialdehyde; tissue liver; cofactor Pyridoxal phosphate; pH 8, 37 °C; Km(Pyridoxal phosphate) 1.8e-06 M, concentration(2-Oxoglutarate) 0.01 M, concentration(L-Ornithine) 0.02 M
Rattus norvegicus: ornithine aminotransferase (EC 2.6.1.13), Oat (P04182). Source: Ornithine oxoacid aminotransferase found in AH 130 ascites hepatoma cells (PMID 7055619).
  - L-Ornithine + 2-Oxoglutarate => L-Glutamate + L-Glutamate 5-semialdehyde; tissue gut; rate law Michaelis-Menten; pH 7.5; concentration(2-Oxoglutarate) 0 to 0.01 M, concentration(L-Ornithine) 0.03 M, Km(2-Oxoglutarate) 0.000191 ± 4.3e-05 M
  - 2-Oxoglutarate + L-Ornithine => L-Glutamate 5-semialdehyde + L-Glutamate; tissue gut; rate law Michaelis-Menten; pH 7.5; Km(L-Ornithine) 0.001113 ± 0.000204 M, concentration(L-Ornithine) 0 to 0.03 M, concentration(2-Oxoglutarate) 0.01 M
  - L-Ornithine + 2-Oxoglutarate => L-Glutamate + L-Glutamate 5-semialdehyde; tissue kidney; rate law Michaelis-Menten; pH 7.5; concentration(2-Oxoglutarate) 0 to 0.01 M, Km(2-Oxoglutarate) 0.00023 ± 4.5e-05 M, concentration(L-Ornithine) 0.03 M
  - L-Ornithine + 2-Oxoglutarate => L-Glutamate + L-Glutamate 5-semialdehyde; tissue kidney; rate law Michaelis-Menten; pH 7.5; Km(L-Ornithine) 0.0014 ± 0.0002 M, concentration(L-Ornithine) 0 to 0.03 M, concentration(2-Oxoglutarate) 0.01 M
  - 2-Oxoglutarate + L-Ornithine => L-Glutamate 5-semialdehyde + L-Glutamate; tissue liver; rate law Michaelis-Menten; pH 7.5; concentration(L-Ornithine) 0.03 M, concentration(2-Oxoglutarate) 0 to 0.01 M, Km(2-Oxoglutarate) 0.000235 ± 6e-05 M
  - 2-Oxoglutarate + L-Ornithine => L-Glutamate + L-Glutamate 5-semialdehyde; tissue liver; rate law Michaelis-Menten; pH 7.5; Km(L-Ornithine) 0.0014 ± 0.000205 M, concentration(2-Oxoglutarate) 0.01 M, concentration(L-Ornithine) 0 to 0.03 M
  - 2-Oxoglutarate + L-Ornithine => L-Glutamate 5-semialdehyde + L-Glutamate; tissue ascites hepatoma AH 130 cell; rate law Michaelis-Menten; pH 7.5; concentration(2-Oxoglutarate) 0 to 0.01 M, concentration(L-Ornithine) 0.03 M, Km(2-Oxoglutarate) 0.000337 ± 4.3e-05 M
  - L-Ornithine + 2-Oxoglutarate => L-Glutamate + L-Glutamate 5-semialdehyde; tissue ascites hepatoma AH 130 cell; rate law Michaelis-Menten; pH 7.5; concentration(2-Oxoglutarate) 0.01 M, Km(L-Ornithine) 0.002 ± 0.00025 M, concentration(L-Ornithine) 0 to 0.03 M
Rattus norvegicus: ornithine aminotransferase (EC 2.6.1.13), Oat (P04182). Source: Effects of Self-Association of Ornithine Aminotransferase on its Physicochemical Characteristics (PMID 7470464).
  - 2-Oxoglutarate + L-Ornithine => L-Glutamate 5-semialdehyde + L-Glutamate; tissue liver; pH 8, 37 °C; Vmax 8e-07 ± 1.667e-08 M s^-1, Km(2-Oxoglutarate) 0.0017 M
  - 2-Oxoglutarate + L-Ornithine => L-Glutamate + L-Glutamate 5-semialdehyde; tissue liver; pH 8, 37 °C; Km(2-Oxoglutarate) 0.0013 M, Vmax 8e-07 ± 1.667e-08 M s^-1
  - L-Ornithine + 2-Oxoglutarate => L-Glutamate + L-Glutamate 5-semialdehyde; tissue liver; pH 8, 37 °C; Km(2-Oxoglutarate) 0.0009 M, Vmax 8e-07 ± 1.667e-08 M s^-1
  - 2-Oxoglutarate + L-Ornithine => L-Glutamate + L-Glutamate 5-semialdehyde; tissue liver; pH 8, 37 °C; Km(2-Oxoglutarate) 0.0012 M, Vmax 8e-07 ± 1.667e-08 M s^-1
  - L-Ornithine + 2-Oxoglutarate => L-Glutamate 5-semialdehyde + L-Glutamate; tissue liver; pH 8, 37 °C; Km(2-Oxoglutarate) 0.001 M, Vmax 8e-07 ± 1.667e-08 M s^-1
  - L-Ornithine + 2-Oxoglutarate => L-Glutamate 5-semialdehyde + L-Glutamate; tissue liver; pH 8, 37 °C; Km(2-Oxoglutarate) 0.00075 ± 0.00015 M, Vmax 8e-07 ± 1.667e-08 M s^-1
  - L-Ornithine + 2-Oxoglutarate => L-Glutamate + L-Glutamate 5-semialdehyde; tissue liver; pH 8, 37 °C; Vmax 8e-07 ± 1.667e-08 M s^-1, Km(2-Oxoglutarate) 0.0021 M
  - 2-Oxoglutarate + L-Ornithine => L-Glutamate + L-Glutamate 5-semialdehyde; tissue liver; pH 8, 37 °C; Km(2-Oxoglutarate) 0.00065 ± 5e-05 M, Vmax 8e-07 ± 1.667e-08 M s^-1
  - 2-Oxoglutarate + L-Ornithine => L-Glutamate + L-Glutamate 5-semialdehyde; tissue liver; pH 8, 37 °C; Vmax 8e-07 ± 1.667e-08 M s^-1, Km(2-Oxoglutarate) 0.0023 M
  - L-Ornithine + 2-Oxoglutarate => L-Glutamate + L-Glutamate 5-semialdehyde; tissue liver; pH 8, 37 °C; Km(2-Oxoglutarate) 0.0019 M, Vmax 8e-07 ± 1.667e-08 M s^-1
  - 2-Oxoglutarate + L-Ornithine => L-Glutamate 5-semialdehyde + L-Glutamate; tissue liver; pH 8, 37 °C; Km(2-Oxoglutarate) 0.0014 M, Vmax 8e-07 ± 1.667e-08 M s^-1
  - L-Ornithine + 2-Oxoglutarate => L-Glutamate + L-Glutamate 5-semialdehyde; tissue liver; pH 8, 37 °C; Vmax 8e-07 ± 1.667e-08 M s^-1, Km(2-Oxoglutarate) 0.001 M
  - L-Ornithine + 2-Oxoglutarate => L-Glutamate + L-Glutamate 5-semialdehyde; tissue liver; pH 8, 37 °C; Km(2-Oxoglutarate) 0.0012 M, Vmax 8e-07 ± 1.667e-08 M s^-1
  - 2-Oxoglutarate + L-Ornithine => L-Glutamate 5-semialdehyde + L-Glutamate; tissue liver; pH 8, 37 °C; Vmax 8e-07 ± 1.667e-08 M s^-1, Km(2-Oxoglutarate) 0.001 M
  - 2-Oxoglutarate + L-Ornithine => L-Glutamate 5-semialdehyde + L-Glutamate; tissue liver; pH 8, 37 °C; Km(2-Oxoglutarate) 0.0008 M, Vmax 8e-07 ± 1.667e-08 M s^-1
  - 2-Oxoglutarate + L-Ornithine => L-Glutamate 5-semialdehyde + L-Glutamate; tissue liver; pH 8, 37 °C; Vmax 8e-07 ± 1.667e-08 M s^-1, Km(2-Oxoglutarate) 0.0011 ± 0.0001 M
  - L-Ornithine + 2-Oxoglutarate => L-Glutamate + L-Glutamate 5-semialdehyde; tissue liver; pH 8, 37 °C; Km(L-Ornithine) 0.0028 M, Vmax 7.833e-07 ± 1.667e-08 M s^-1
  - L-Ornithine + 2-Oxoglutarate => L-Glutamate 5-semialdehyde + L-Glutamate; tissue liver; pH 8, 37 °C; Vmax 7.833e-07 ± 1.667e-08 M s^-1, Km(L-Ornithine) 0.00165 ± 0.00035 M
  - L-Ornithine + 2-Oxoglutarate => L-Glutamate 5-semialdehyde + L-Glutamate; tissue liver; pH 8, 37 °C; Vmax 7.833e-07 ± 1.667e-08 M s^-1, Km(L-Ornithine) 0.0014 M
  - 2-Oxoglutarate + L-Ornithine => L-Glutamate 5-semialdehyde + L-Glutamate; tissue liver; pH 8, 37 °C; Km(L-Ornithine) 0.0015 M, Vmax 7.833e-07 ± 1.667e-08 M s^-1
  - 2-Oxoglutarate + L-Ornithine => L-Glutamate + L-Glutamate 5-semialdehyde; tissue liver; pH 8, 37 °C; Km(L-Ornithine) 0.0014 M, Vmax 7.833e-07 ± 1.667e-08 M s^-1
  - L-Ornithine + 2-Oxoglutarate => L-Glutamate + L-Glutamate 5-semialdehyde; tissue liver; pH 8, 37 °C; Vmax 7.833e-07 ± 1.667e-08 M s^-1, Km(L-Ornithine) 0.001 M
  - 2-Oxoglutarate + L-Ornithine => L-Glutamate + L-Glutamate 5-semialdehyde; tissue liver; pH 8, 37 °C; Vmax 7.833e-07 ± 1.667e-08 M s^-1, Km(L-Ornithine) 0.0007 M
  - 2-Oxoglutarate + L-Ornithine => L-Glutamate + L-Glutamate 5-semialdehyde; tissue liver; pH 8, 37 °C; Km(L-Ornithine) 0.004 M, Vmax 7.833e-07 ± 1.667e-08 M s^-1
  - L-Ornithine + 2-Oxoglutarate => L-Glutamate + L-Glutamate 5-semialdehyde; tissue liver; pH 8, 37 °C; Km(L-Ornithine) 0.00215 ± 0.00015 M, Vmax 7.833e-07 ± 1.667e-08 M s^-1
  - L-Ornithine + 2-Oxoglutarate => L-Glutamate 5-semialdehyde + L-Glutamate; tissue liver; pH 8, 37 °C; Vmax 7.833e-07 ± 1.667e-08 M s^-1, Km(L-Ornithine) 0.0016 M
  - 2-Oxoglutarate + L-Ornithine => L-Glutamate + L-Glutamate 5-semialdehyde; tissue liver; pH 8, 37 °C; Km(L-Ornithine) 0.0028 M, Vmax 7.833e-07 ± 1.667e-08 M s^-1
  - L-Ornithine + 2-Oxoglutarate => L-Glutamate 5-semialdehyde + L-Glutamate; tissue liver; pH 8, 37 °C; Km(L-Ornithine) 0.0012 M, Vmax 7.833e-07 ± 1.667e-08 M s^-1
  - L-Ornithine + 2-Oxoglutarate => L-Glutamate + L-Glutamate 5-semialdehyde; tissue liver; pH 8, 37 °C; Km(L-Ornithine) 0.0009 M, Vmax 7.833e-07 ± 1.667e-08 M s^-1
  - 2-Oxoglutarate + L-Ornithine => L-Glutamate + L-Glutamate 5-semialdehyde; tissue liver; pH 8, 37 °C; Km(2-Oxoglutarate) 0.0006 ± 7e-05 M, Vmax 8.667e-06 ± 1.667e-06 M s^-1
  - L-Ornithine + 2-Oxoglutarate => L-Glutamate + L-Glutamate 5-semialdehyde; tissue liver; pH 8, 37 °C; Km(2-Oxoglutarate) 0.00069 ± 4e-05 M, Vmax 8.667e-06 ± 1.667e-06 M s^-1
  - L-Ornithine + 2-Oxoglutarate => L-Glutamate 5-semialdehyde + L-Glutamate; tissue liver; pH 8, 37 °C; Km(2-Oxoglutarate) 0.00094 ± 7e-05 M, Vmax 1.567e-05 ± 1.667e-07 M s^-1
  - 2-Oxoglutarate + L-Ornithine => L-Glutamate 5-semialdehyde + L-Glutamate; tissue liver; pH 8, 37 °C; Vmax 1.567e-05 ± 1.667e-07 M s^-1, Km(2-Oxoglutarate) 0.00064 ± 4e-05 M
Salmonella typhimurium: acetylornithine transaminase (EC 2.6.1.11), argD (P40732). Source: Structure of biosynthetic N-acetylornithine aminotransferase from Salmonella typhimurium: studies on substrate specificity and inhibitor binding (PMID 17680699).
  - L-Ornithine + 2-Oxoglutarate => L-Glutamate 5-semialdehyde + L-Glutamate; rate law Michaelis-Menten; pH 9.5, 25 °C; concentration(L-Ornithine) 3e-06 to 0.003 M, kcat/Km(L-Ornithine) 1281 M^-1 s^-1, concentration(2-Oxoglutarate) 0.0005 M, Km(L-Ornithine) 0.00064 ± 5e-06 M, kcat 0.82 ± 0.09 s^-1